Organism: Homo sapiens

Complexes listed under this subunit:
G6PC1, [this subunit], G6PC2 [KEGG-MEDICUS]

Subunit: G6PC3